LPS lipid A biosynthesis in Bacillus cereus (strain AH187)

Class: Bacterial outer membrane biogenesis

Member: Bifunctional protein GlmU, gene glmU (BCAH187_A0058), UniProt B7HPW0, EC 2.7.7.23, 2.3.1.157
  alpha-D-glucosamine 1-phosphate + acetyl-CoA = N-acetyl-alpha-D-glucosamine 1-phosphate + CoA + H(+) [RHEA:13725]
  N-acetyl-alpha-D-glucosamine 1-phosphate + UTP + H(+) = UDP-N-acetyl-alpha-D-glucosamine + diphosphate [RHEA:13509]
  Cofactors: Mg(2+)
  Location: Cytoplasm
  Evidence for the pathway: by sequence model
